# Ggps1, geranylgeranyl diphosphate synthase 1 (Rattus norvegicus)

Lipid-related gene in the LIPID MAPS Proteome Database (LMP013067). Gene ID 291211. UniProt Q6F596.

Synonyms: Crlf3; rGGPS1a; rGGPS1a1; rGGPS1a2; rGGPS1a3;
Alternate names: geranylgeranyl pyrophosphate synthase; GGPPSase; GGPP synthase; GGPP synthetase; geranyltranstransferase; farnesyltranstransferase; dimethylallyltranstransferase; farnesyl diphosphate synthase; (2E,6E)-farnesyl diphosphate synthase; geranylgeranyl pyrophosphate synthetase;
Map Location: 17q12.1
EC Number: 2.5.1.-
Catalytic Activity: (2E,6E)-farnesyl diphosphate + isopentenyl diphosphate = diphosphate + geranylgeranyl diphosphate.
Catalytic Activity: Dimethylallyl diphosphate + isopentenyl diphosphate = diphosphate + geranyl diphosphate.
Catalytic Activity: Geranyl diphosphate + isopentenyl diphosphate = diphosphate + (2E,6E)-farnesyl diphosphate.
Cofactor: Name=Mg(2+); Xref=ChEBI:CHEBI:18420; Evidence= ; Note=Binds 3 Mg(2+) ions per subunit. ;
Function: Catalyzes the trans-addition of the three molecules of IPP onto DMAPP to form geranylgeranyl pyrophosphate, an important precursor of carotenoids and geranylated proteins.
Pathway: Isoprenoid biosynthesis; farnesyl diphosphate biosynthesis; farnesyl diphosphate from geranyl diphosphate and isopentenyl diphosphate: step 1/1.
Pathway: Isoprenoid biosynthesis; geranyl diphosphate biosynthesis; geranyl diphosphate from dimethylallyl diphosphate and isopentenyl diphosphate: step 1/1.
Pathway: Isoprenoid biosynthesis; geranylgeranyl diphosphate biosynthesis; geranylgeranyl diphosphate from farnesyl diphosphate and isopentenyl diphosphate: step 1/1.
Similarity: Belongs to the FPP/GGPP synthase family
Subcellular Location: Cytoplasm .
Subunit: Homohexamer; trimer of homodimers
KEGG pathways: Metabolic pathways; Terpenoid backbone biosynthesis
Reactome pathways: Activation of gene expression by SREBF (SREBP); Cholesterol biosynthesis; Metabolism; Metabolism of lipids and lipoproteins; Regulation of cholesterol biosynthesis by SREBP (SREBF)
GO function: dimethylallyltranstransferase activity (IEA); farnesyltranstransferase activity (ISS); geranyltranstransferase activity (IEA); metal ion binding (IEA)
GO process: farnesyl diphosphate biosynthetic process (IEA); geranyl diphosphate biosynthetic process (IEA); geranylgeranyl diphosphate biosynthetic process (IEA); isoprenoid metabolic process (ISS)
GO component: cytoplasm (IEA)
Domains: Isoprenoid synthase domain; Polyprenyl synthetase; Polyprenyl synthetase-related